MNXR117119: RXN-11721.c

Reaction: dehydroprephenate (MNXM11320) + Acceptor (MNXM8975) = a reduced two electron carrier (MNXM36) + prephenate (MNXM737312)
Not balanced or not checked.

The same reaction in each source database:
- MetaCyc RXN-11721: prephenate + a reduced two electron carrier => dehydroprephenate + an oxidized electron carrier
- ModelSEED rxn22078 (RXN-11721.c): Prephenate + Donor-H2 = Acceptor + Prephenic acid
